# Glutamate decarboxylase 1/2 complex
Organism: Mus musculus
Complex Portal accession: CPX-3064
Also called: DCE1-DCE2 complex; GAD1-GAD2 complex; GAD67/GAD65 complex; glutamic acid decarboxylase 1/2
Assembly: Heterodimer

An essential enzyme that catalyzes the production of the inhibitory neurotransmitter GABA (γ-aminobutyric acid, CHEBI:16865) from glutamate (CHEBI:16015) and controls fundamental processes such as neurogenesis, synaptogenesis, movement and tissue development, and protection against neural injury. Involved in intermediary metabolism, participating in the GABA shunt, which bypasses two steps of the TCA cycle. It is estimated that GAD1-GAD2 heterodimers constitute around 28% of the total GAD activity in cerebellar membranes.

Properties: Membrane-associated, mainly through the N-terminal domain of GAD2. As well as this heterodimer, the two GAD isoforms, GAD1 and GAD2, also form homodimers (CPX-3032 & CPX-3033).

Gene Ontology: glutamate decarboxylation to succinate (GO:0006540); protein-pyridoxal-5-phosphate linkage (GO:0018352); gamma-aminobutyric acid biosynthetic process (GO:0009449); gamma-aminobutyric acid secretion, neurotransmission (GO:0061534); negative regulation of synaptic transmission, GABAergic (GO:0032229); glutamate decarboxylase complex (GO:1902793); glutamate binding (GO:0016595); neurotransmitter biosynthetic process (GO:0042136)

Components:
1. pyridoxal 5'-phosphate (CHEBI:18405), 2 copies
2. Gad1 (Glutamate decarboxylase 1, UniProt P48318), 1 copy
3. Gad2 (Glutamate decarboxylase 2, UniProt P48320), 1 copy

EC: 4.1.1.15
Evidence: biological system reconstruction evidence based on orthology evidence used in manual assertion (ECO:0005544)
References: PMID 20636380